CREB3L3 (Homo sapiens): relations recorded in Comparative Toxicogenomics Database
This database curates links between chemicals and genes. Its gene-to-gene pairs are inferred by rule, often only because both genes are linked to the same chemical, so the cited papers may not show a direct effect.

CREB3L3 has its expression controlled by INS [PMID 23894352]; PPARA [PMID 19710929].
CREB3L3 has its state changed by ESRRG [PMID 23894352, 31912162]; INS [PMID 23894352].
CREB3L3 is affected by 17beta-estradiol [PMID 19484750, 20106945]; 2,3,7,8-tetrachlorodibenzodioxine [PMID 20106945, 21632981, 22298810, 24058054]; BKM120 [PMID 36139627]; Resveratrol [PMID 23557933]; aflatoxin B1 [PMID 20106945]; aldehyde [PMID 25014914]; ampicillin [PMID 21632981]; benzo[a]pyrene [PMID 22316170, 23735875, 27901495, 30157460, 32234424]; benzo[e]pyrene [PMID 30157460]; butanal [PMID 26079696]; copper(II) sulfate [PMID 19549813]; cyclosporin A [PMID 19770486, 20106945, 25562108]; ethylparaben [PMID 37690743]; fenofibrate [PMID 25572481, 32741897]; hydrogen peroxide [PMID 20044591]; leflunomide [PMID 28988120]; methapyrilene [PMID 30157460]; obeticholic acid [PMID 27939613]; paracetamol [PMID 21420995, 29067470]; pentanal [PMID 26079696]; perfluorononanoic acid [PMID 28558994, 32588087]; perfluorooctane-1-sulfonic acid [PMID 28558994, 32588087, 36864359]; perfluorooctanoic acid [PMID 27153767, 28511854, 28558994, 32588087]; pirinixic acid [PMID 19710929]; propanal [PMID 26079696].
CREB3L3 is affected by quercetin [PMID 21632981]; silicon dioxide [PMID 25895662]; sodium arsenite [PMID 25270620, 29301061, 37682722]; sotorasib [PMID 36139627]; trametinib [PMID 36139627]; triclosan [PMID 30510588]; valproic acid [PMID 29154799, 29501571].
CREB3L3 is in a complex with CYP27A1; CYP7A1.